succinate to plastoquinol oxidase

Organisms with evidence: not recorded in this copy
Source: MetaCyc
The source copy stores no step order; order and directions below are inferred from shared metabolites.

Identifier: PWY1YI0-8
Synonyms: aerobic respiration (alternative oxidase)
Pathway class: Aerobic Respiration; Electron Transfer Chains
Expected taxonomic range: Cyanobacteriota

Reaction steps:
1. 4 H+ [out] + oxygen [out] + 2 plastoquinol => 4 H+ + 2 H2O [out] + 2 plastoquinone (EC 1.1.3.-; RXN1YI0-23)
   enzyme: plastoquinol oxidase, gene not recorded
   follows step 2
2. succinate [out] + a plastoquinone => fumarate [out] + a plastoquinol (EC 1.3.5.1; RXN1YI0-14)
   enzyme: succinate dehydrogenase, gene not recorded
